Reaction: Periplasmic lipopolysaccharide group O:2 with a very long O antigen polysaccharide (MNXM1092107) + undecaprenyl diphosphate (MNXM1364680) = Periplasmic O antigen group O:2 polysaccharide with a very long chain length (100 repeat units) (MNXM1092315) + Core oligosaccharide lipid A (MNXM47647)
Not balanced or not checked.
Compounds:
- Periplasmic lipopolysaccharide group O:2 with a very long O antigen polysaccharide (MNXM1092107; biggM:LPS2_VL)
- undecaprenyl diphosphate (MNXM1364680; chebi:53042), C55H92O7P2, charge 0, SMILES CC(C)=CCCC(C)=CCCC(C)=CCCC(C)=CCCC(C)=CCCC(C)=CCCC(C)=CCCC(C)=CCCC(C)=CCCC(C)=CCCC(C)=CCOP(=O)(O)OP(=O)(O)O
- Periplasmic O antigen group O:2 polysaccharide with a very long chain length (100 repeat units) (MNXM1092315; biggM:OA2_VL)
- Core oligosaccharide lipid A (MNXM47647; biggM:colipa), C176H307N2O100P4, charge -7, SMILES CCCCCCCCCCCCCC(=O)OC(CCCCCCCCCCC)CC(=O)OC1C(NC(=O)CC(CCCCCCCCCCC)OC(=O)CCCCCCCCCCC)C(OCC2OC(OP(=O)([O-])O)C(NC(=O)CC(O)CCCCCCCCCCC)C(OC(=O)CC(O)CCCCCCCCCCC)C2O)OC(COC2(C(=O)[O-])CC(OC3(C(=O)[O-])CC(OC4(C(=O)[O-])CC(O)C(O)C(C(O)CO)O4)C(OC4OC(C)C(O)C(O)C4O)C(C(O)CO)O3)C(OC3OC(C(O)CO)C(OP(=O)([O-])O)C(OC4OC(C(O)COC5OC(C(O)CO)C(O)C(O)C5O)C(OP(=O)([O-])O)C(OC5OC(COC6OC(CO)C(O)C(O)C6O)C(O)C(OC6OC(CO)C(O)C(O)C6OC6OC(COC7OC(C(O)CO)C(O)C(O)C7O)C(O)C(O)C6O)C5O)C4O)C3O)C(C(O)CO)O2)C1OP(=O)([O-])O

The same reaction in each source database:
- BiGG: H+ + Undecaprenyl diphosphate + Periplasmic lipopolysaccharide group O:2 with a very long O antigen polysaccharide = Core oligosaccharide lipid A + Periplasmic O antigen group O:2 polysaccharide with a very long chain length (100 repeat units)

Names: Very long O-antigen consisting of 100 repeat units group O:2 to lipopolysaccharide ligase

Source identifiers: BiGG OA2LVL
MetaNetX MNXR159894
